# mys
Organism: Drosophila melanogaster
Protein name: Integrin beta-PS

Ligands in cell-cell communication lists:
- Tig (Tiggrin): listed by FlyPhoneDB, FlyPhoneDB2; other; high rank; annotation
- shv (DnaJ homolog shv): listed by FlyPhoneDB, FlyPhoneDB2; other; high rank; annotation
- BthD (Selenoprotein BthD): listed by FlyPhoneDB2; other; low rank; prediction
- CG10359: listed by FlyPhoneDB2; other; moderate rank; prediction
- CG18095: listed by FlyPhoneDB2; other; moderate rank; prediction
- CG33458: listed by FlyPhoneDB2; other; moderate rank; prediction
- CG33459: listed by FlyPhoneDB2; other; moderate rank; prediction
- CG6788: listed by FlyPhoneDB2; other; moderate rank; prediction
- CG7668: listed by FlyPhoneDB2; other; moderate rank; prediction
- Fili: listed by FlyPhoneDB2; other; moderate rank; prediction
- Mmp2 (Matrix metalloproteinase-2): listed by FlyPhoneDB2; other; moderate rank; prediction
- Ppn (Papilin): listed by FlyPhoneDB2; other; moderate rank; prediction
- SP2353: listed by FlyPhoneDB2; other; moderate rank; prediction
- Sema2a (Semaphorin-2A): listed by FlyPhoneDB2; other; moderate rank; prediction
- Spn27A (Serine protease inhibitor 27A): listed by FlyPhoneDB2; other; moderate rank; prediction
- Spn31A: listed by FlyPhoneDB2; other; moderate rank; prediction
- Spn47C: listed by FlyPhoneDB2; other; moderate rank; prediction
- Spn88Eb: listed by FlyPhoneDB2; other; moderate rank; prediction
- robo1: listed by FlyPhoneDB2; other; moderate rank; prediction